Binding of plastoquinone B (QB) within D1 protein of Photosystem II
Key event 2307, AOP-Wiki

Level of organisation: Molecular
Downstream events: Decrease, Photosystem II efficiency
Taxa (evidence): Lemna minor (high)
Life stages: All life stages (high)
Sex: Unspecific (high)

Part of:
- Binding to plastoquinone B site leading to decreased population growth rate via photosystem II inhibition (AOP 567, as molecular initiating event)

How it works:
This Key Event describes the competitive displacement of the endogenous electron carrier plastoquinone B (QB) from its binding site in the D1 protein (encoded by psbA) by an exogenous stressor, typically a Photosystem II (PSII) inhibitor. Under normal conditions, a plastoquinone molecule enters the QB site, accepts two electrons from the primary quinone QA and two protons from the stroma, becomes plastoquinol PQH2, and then leaves the site to continue the electron transport chain. Stressor molecules share structural similarities with the quinone ring of plastoquinone. They enter the QB pocket and form stable hydrogen bonds with specific amino acid residues, most critically Serine 264 and Histidine 215. Because the stressor binds with higher affinity or slower dissociation than the natural quinone. This physically blocks the transfer of electrons from QA to QB, and thus reduced photosynthetic efficiency..

How it is measured or detected:
The binding of PSII inhibitors to the QB site in the D1 protein can be detected and quantified using a combination of computational, biochemical, biophysical, and functional approaches, each providing complementary lines of evidence.
In silico approaches, including quantitative structure–activity relationship (QSAR) modelling and molecular docking, are widely used to predict the affinity and binding orientation of PSII inhibitors within the QB niche of the D1 protein. These methods support chemical screening and mechanistic interpretation of structure–binding relationships (Arnaud et al., 1994; Battaglino, Grinzato and Pagliano, 2021).
Radioligand binding assays represent a classical and highly specific experimental approach, in which radiolabelled herbicides are used to directly quantify competitive displacement of plastoquinone or reference inhibitors from isolated thylakoid membranes or PSII preparations (Tischer and Strotmann, 1977; Vermaas, Renger and Arntzen, 1984). These assays provide quantitative binding constants and competitive inhibition profiles.
Fluorescence-based techniques, including chlorophyll a fluorescence measurements, are frequently applied as indirect but sensitive indicators of QB-site occupation. Inhibitor binding disrupts electron transfer from QA to QB, leading to characteristic changes in fluorescence yield and PSII photochemical efficiency (Sundby, Chow and Anderson, 1993; Maxwell and Johnson, 2000). These methods are particularly useful for whole-cell or intact-tissue assessments.
Surface plasmon resonance (SPR) and isothermal titration calorimetry (ITC) provide label-free, real-time measurements of binding kinetics and thermodynamics between PSII inhibitors and PSII protein complexes or isolated D1 fragments. These approaches allow direct determination of binding affinity, stoichiometry, and energetics (Piletska, Piletsky and Rouillon, 2006; Zimmermann et al., 2006).
Resistance mutant analyses, based on naturally occurring or experimentally induced mutations in the psbA gene encoding the D1 protein, offer strong mechanistic evidence for QB-site binding. Altered sensitivity to PSII inhibitors in mutants affecting key QB-site residues (e.g. Ser-264/268) directly links chemical binding to functional inhibition and photosynthetic impairment (Sundby, Chow and Anderson, 1993; Alfonso et al., 1996; Oettmeier, 1999).
Finally, structural biology approaches, including X-ray crystallography of PSII complexes, have provided direct visualization of herbicide occupancy within the QB site, confirming binding modes and key amino-acid interactions at atomic resolution (Broser et al., 2011; Zimmermann et al., 2006).

Taxonomic applicability:
This KE is applicable to oxygenic photosynthetic organisms that possess a functional PSII complex containing the D1 protein encoded by psbA and a conserved QB binding site. The scientific basis for this domain of applicability is the high structural and functional conservation of the QB niche within the D1 protein across cyanobacteria, algae, and higher plants, which underpins both endogenous plastoquinone binding and competitive binding by PSII-inhibiting chemicals.
The Weight of Evidence supporting this KE is high, based on:
-
Direct evidence from radioligand binding, structural studies, and biophysical measurements demonstrating inhibitor occupancy of the QB site;
-
Indirect functional evidence from chlorophyll fluorescence and electron transport inhibition assays; and
-
Biological plausibility and consistency demonstrated by resistance mutations and cross-species conservation of the binding site.
The strong mechanistic understanding and consistency across experimental systems support high confidence in both the domain of applicability and the causal role of this KE within PSII inhibition-related adverse outcome pathways.

References:
Alfonso, M., Pueyo, J.J., Gaddour, K., Etienne, A.-L., Kirilovsky, D. and Picorel, R. (1996). Induced new mutation of D1 serine-268 in soybean photosynthetic cell cultures produced atrazine resistance, increased stability of S2QB- and S3QB-states, and increased sensitivity to light stress. Plant Physiology, 112(4), 1499–1508.
Arnaud, L., Taillandier, G., Kaouadji, M., Ravanel, P. and Tissut, M. (1994). Photosynthesis inhibition by phenylureas: A QSAR approach. Ecotoxicology and Environmental Safety, 28(2), 121–133.
Battaglino, B., Grinzato, A. and Pagliano, C. (2021). Binding properties of photosynthetic herbicides with the QB site of the D1 protein in plant photosystem II: A combined functional and molecular docking study. Plants, 10(8).
Broser, M., Glöckner, C., Gabdulkhakov, A., Guskov, A., Buchta, J., Kern, J., Müh, F., Dau, H., Saenger, W. and Zouni, A. (2011). Structural basis of cyanobacterial photosystem II inhibition by the herbicide terbutryn. Journal of Biological Chemistry, 286(18), 15964–15972.
Giardi, M.T. and Pace, E. (2006). Photosynthetic proteins for technological applications. In: Giardi, M.T. and Piletska, E.V. (eds), Biotechnological Applications of Photosynthetic Proteins: Biochips, Biosensors and Biodevices. Springer, Boston, MA, pp. 147–154.
Oettmeier, W. (1999). Herbicide resistance and supersensitivity in photosystem II. Cellular and Molecular Life Sciences, 55(10), 1255–1277.
Piletska, E.V., Piletsky, S.A. and Rouillon, R. (2006). Sensor systems for photosystem II inhibitors. In: Giardi, M.T. and Piletska, E.V. (eds), Biotechnological Applications of Photosynthetic Proteins: Biochips, Biosensors and Biodevices. Springer, Boston, MA, pp. 130–146.
Sundby, C., Chow, W.S. and Anderson, J.M. (1993). Effects on photosystem II function, photoinhibition, and plant performance of the spontaneous mutation of serine-264 in the photosystem II reaction center D1 protein in triazine-resistant Brassica napus L. Plant Physiology, 103(1), 105–113.
Tischer, W. and Strotmann, H. (1977). Relationship between inhibitor binding by chloroplasts and inhibition of photosynthetic electron transport. Biochimica et Biophysica Acta (Bioenergetics), 460(1), 113–125.
Vermaas, W.F., Renger, G. and Arntzen, C.J. (1984). Herbicide/quinone binding interactions in photosystem II. Zeitschrift für Naturforschung C, 39(5), 368–373.
Zimmermann, K., Heck, M., Frank, J., Kern, J., Vass, I. and Zouni, A. (2006). Herbicide binding and thermal stability of photosystem II isolated from Thermosynechococcus elongatus. Biochimica et Biophysica Acta – Bioenergetics, 1757(2), 106–114.